Organism: Bacteroides thetaiotaomicron VPI-5482
EC: 2.2.1.2
Specific function: Transaldolase is important for the balance of metabolites in the pentose-phosphate pathway.
Domains: Transaldolase (PF00923)

## Associated metabolites
D-Erythrose

## Pathways
Biosynthesis of amino acids (map01230); Biosynthesis of secondary metabolites (map01110); Carbon metabolism (map01200); Microbial metabolism in diverse environments (map01120); Pentose phosphate pathway (map00030)

## Gene Ontology
Biological process: pentose-phosphate shunt; carbohydrate metabolic process
Cellular component: cytoplasm
Molecular function: sedoheptulose-7-phosphate:D-glyceraldehyde-3-phosphate glyceronetransferase activity; aldehyde-lyase activity

## References
PMID 12663928

Protein: Probable transaldolase (gene TAL, UniProt Q8A767, HMDBP12840)